Olfr834 (MGI:MGI:3030668)
Organism: Mus musculus
Type: Gene Ontology causal activity model

Annotated activities:
- Or7g12 acts causally upstream of or within sensory perception of smell [PMID 14611657]
- Or7g12 acts causally upstream of or within G protein-coupled receptor signaling pathway [PMID 14611657]
- Or7g12 has olfactory receptor activity [PMID 14611657]
Other statements:
- Or7g12 (located in membrane) [PMID 14611657]